Pathway figure: Alternate routes of endocytic traffic of activated tyrosine kinase coupled cell surface receptors and the role of Cbl-family protein dependent ubiquitination
Paper: Protein tyrosine kinase regulation by ubiquitination: Critical roles of Cbl-family ubiquitin ligases. Bhopal Mohapatra, et al. Biochim Biophys Acta. ;1833(1):122-139. PMC3628764, F1
Automatic matches of the figure's words to Homo sapiens gene names (unchecked): EGF, CBL, EGFR

Caption: Alternate routes of endocytic traffic of activated tyrosine kinase coupled cell surface receptors and the role of Cbl-family protein dependent ubiquitination. The schematic shows the EGF-induced activation and endocytosis of EGF receptor (EGFR) as a prototype; for simplicity, only clathrin-dependent endocytic pathway is shown. EGF activation leads to receptor dimerization, auto-/trans-phosphorylation and recruitment of signaling proteins including Cbl proteins. The activated receptors accumulate in clathrin-coated pits followed by internalization into early endosomes (EE) and traffic to sorting endosomes (SE), late endosome/multi-vesicular body (MVB) and finally lysosomes (degradative pathway). Alternatively, internalized receptors can be sorted into recycling pathway and returned for further ligand binding and activation (Recycling Pathway). Cbl-dependent ubiquitination is thought to serve as an internalization signal and as a sorting signal at the level of MVBs. The latter role involves the recognition of the ubiquitin modification on the receptor by components of the ESCRT complexes to facilitate the sorting of ubiquitinated receptors into internal vesicles of the MVB, an event required for lysosomal degradation of activated receptors. Non-ubiquitinated receptors or those from which ubiquitin species have been removed by deubiquitinases (DUBs) are thought to enter the recycling pathway. Signaling proteins that interact with Cbl proteins and are ubiquitinated may also be targeted for an alternate mode of degradation in the proteasome.
